Organism: Homo sapiens

Regulation collected from pathway and interaction resources:
- AR (Androgen receptor) regulates transcription of [this gene product] [HTRIdb; PMID 20610535]

Intercellular roles and location: cell surface, extracellular, plasma membrane, plasma membrane transmembrane, receptor, transmembrane

Target: OR10S1
Identifier: Q8NGN2
Protein name: Olfactory receptor 10S1